TCA cycle I (prokaryotic)

Organisms with evidence: Azotobacter vinelandii, Escherichia coli K-12 substr. MG1655
Source: MetaCyc

Identifier: TCA
Synonyms: tricarboxylic acid cycle; citric acid cycle; Krebs cycle; Szent-Gyorgyi-Krebs cycle
Pathway class: TCA cycle
Part of: superpathway of glyoxylate bypass and TCA
Linked pathways: acetyl-CoA -> Fatty Acid Degradation -> pyruvate decarboxylation to acetyl CoA I
Expected taxonomic range: Bacteria; Archaea
Key reactions: 2-oxoglutarate dehydrogenase complex
References: PMID 7242661, 3332993, 16746397, 16746585, 16747930, 3333001, 6378912, 3889909, 3332995

Summary:
General Background

The TCA pathway is a catabolic pathway of aerobic respiration that generates both energy and reducing power. In addition, it is also the first step in generating precursors for biosynthesis. The pathway is very common, and a variation of it exists in practically all aerobic living organisms [PMID 16746397, 16746585, 16747930].

The input to the cycle is acetyl-CoA, an activated form of acetate that is generated by the degradation of carbohydrates, fats and proteins. A common source of acetyl-coA is pyruvate, which is generated by glycolysis and converted to acetyl-CoA by the pyruvate dehydrogenase complex.

In every turn the TCA cycle converts one molecule of acetyl-CoA into two CO2 molecules, reduces a total of four molecules of either NAD+, NADP+, or quinone to NADH, NADPH and quinol, respectively, and phosphorylates one molecule of GDP to GTP.

The reduced molecules of NADH/NADPH/quinol that are formed by the TCA cycle serve as electron donors for oxidative phosphorylation (see for example aerobic respiration I (cytochrome c)). In that process the electrons flow to a terminal acceptor, powering on their way proton pumps that trasport protons across the cytoplasmic or mitochondrial membranes, generating a proton motive force (PMF). As the protons return to their original location, they power ATPase enzymes that phosphorylate ADP molecules to ATP. The total energy gained from the complete breakdown of one molecule of glucose by glycolysis, the TCA cycle, and oxidative phosphorylation equals about 30 ATP molecules in eukaryotes.

The name of the TCA (short for tricarboxylic acid) cycle is derived from the fact that the first step in the pathway is attachment of acetyl-coA to citrate, an acid with three carboxylate groups. The pathway is also known as the citric acid cycle, and as the Szent-Gyorgyi-Krebs cycle (or just the Krebs cycle), named after the scientists who described it.

Some organisms possess a truncated version of the TCA cycle, known as the glyoxylate cycle, that converts acetyl-CoA to biosynthetic intermediates without the loss of CO2 [PMID 6378912, 3333001, 3332993].

About This Pathway

This is a common variation of the pathway that occurs in many bacteria and archaea. There are a few small differences between this prokaryotic version of the cycle and the version found in most eukaryotes (see TCA cycle II (plants and fungi)). In this pathway, an NADP-dependent enzyme ( EC 1.1.1.42) catalyzes the dehydrogenation of D-threo-isocitrate to 2-oxoglutarate, while eukaryotes employ an NAD+-dependent enzyme ( EC 1.1.1.41). Another difference is that while in most eukaryotes the conversion of (S)-malate to oxaloacetate is catalyzed only by an NAD-dependent enzyme ( EC 1.1.1.37), prokaryotes that employ this variation of the TCA cycle possess an alternative quinone-dependent enzyme ( EC 1.1.5.4).

While the pathway is most common in heterotrophic bacteria and arachaea, there is evidence for its presence in some facultatively autotrophic archaea when growing under heterotrophic conditions.

In Escherichia coli, when acetate is the carbon source, citrate synthase is rate-limiting for the TCA cycle [PMID 3889909, 3332995].

Reaction steps:
1. (S)-malate + NAD+ <=> oxaloacetate + NADH + H+ (EC 1.1.1.37; MALATE-DEH-RXN)
   enzyme: malate dehydrogenase [Arabidopsis thaliana], encoded by AT5G09660 (At5g09660), AT1G53240 (At1g53240), AT2G22780 (At2g22780)
   enzyme: malate dehydrogenase (NAD-linked) [Methylobacterium extorquens], encoded by mdh (MexAM1_META1p1537)
   enzyme: malate dehydrogenase (NAD) [Arabidopsis thaliana], encoded by At3G47520 (At3g47520); located in chloroplast
   enzyme: malate dehydrogenase (NAD) [Medicago sativa], encoded by cMDH (O48905); located in cytosol
   enzyme: malate dehydrogenase [Sus scrofa], encoded by MDH1 (P11708)
   enzyme: malate dehydrogenase [Mytilus trossulus], encoded by cmdh (Q3S893)
   enzyme: malate dehydrogenase [Mycobacterium tuberculosis], encoded by mdh (Rv1240)
   enzyme: malate dehydrogenase [Homo sapiens], encoded by MDH1 (P40925)
   enzyme: malate dehydrogenase (NAD), gene not recorded
   enzyme: malate dehydrogenase [Triticum aestivum], encoded by cyMDH (A3KLL4); located in cytosol
   enzyme: malate dehydrogenase [Escherichia coli], encoded by mdh (b3236); located in membrane, cytosol
   enzyme: malate dehydrogenase, gene not recorded
   enzyme: malate dehydrogenase [Homo sapiens], encoded by MDH2 (P40926); located in mitochondrial lumen
   follows step 10
2. an electron-transfer quinone [out] + (S)-malate <=> an electron-transfer quinol [out] + oxaloacetate (EC 1.1.5.4; MALATE-DEHYDROGENASE-ACCEPTOR-RXN)
   enzyme: malate:quinone oxidoreductase [Escherichia coli], encoded by mqo (b2210); cofactors: FAD; activated by 1-(3-sn-phosphatidyl)-sn-glycerol 3-phosphate, asolectin, an L-1-phosphatidyl-sn-glycerol, a cardiolipin; inhibited by NAD+ (competitive), ATP (competitive), AMP (competitive), ADP (competitive); located in cytosol, inner membrane (sensu Gram-negative Bacteria)
   follows step 10
3. acetyl-CoA + H2O + oxaloacetate => citrate + coenzyme A + H+ (EC 2.3.3.3, 2.3.3.16, 2.3.3.1; CITSYN-RXN)
   enzyme: citrate synthase [Escherichia coli], encoded by gltA (b0720); activated by acetyl-CoA (allosteric), K+, ADP-D-ribose; inhibited by 2-oxoglutarate (allosteric), adenosine 3'-monophosphate (competitive), carboxymethyl-CoA, NADH (allosteric), propanoyl-CoA; located in cytosol
   enzyme: citrate synthase, gene not recorded
   enzyme: citrate synthase [Mycobacterium tuberculosis], encoded by gltA2 (Rv0896)
   enzyme: citrate synthase [Daucus carota], encoded by CS (O80433); located in mitochondrion
   enzyme: citrate synthase [Acetobacter aceti], encoded by aarA (P20901)
   enzyme: citrate synthase [Saccharomyces cerevisiae], encoded by CIT3 (YPR001W)
   enzyme: citrate synthase [Helicobacter pylori], encoded by gltA (HP_0026)
   enzyme: citrate synthase [Escherichia coli], encoded by prpC (b0333); located in cytosol
   enzyme: citrate synthase [Haloarcula marismortui], encoded by citZ (Q5UZI9)
   enzyme: citrate synthase [Homo sapiens], encoded by CS (O75390)
   enzyme: citrate synthase [Arabidopsis thaliana], encoded by CSY4 (At2g44350); located in mitochondrion
   follows step 1
4. citrate <=> cis-aconitate + H2O (EC 4.2.1.3; ACONITATEDEHYDR-RXN)
   enzyme: citrate dehydratase [Homo sapiens], encoded by ACO2 (Q99798); located in mitochondrial lumen
   enzyme: aconitase [Aspergillus terreus], encoded by Aco (O74699); located in mitochondrial lumen
   enzyme: aconitate hydratase [Salmonella enterica], encoded by acnB (STM0158), acnA (STM1712)
   enzyme: citrate hydro-lyase [Escherichia coli], encoded by acnB (b0118); cofactors: a [4Fe-4S] iron-sulfur cluster; located in cytosol
   enzyme: citrate hydro-lyase (cis-aconitate-forming), gene not recorded (protein aconitase)
   enzyme: Cytoplasmic aconitate hydratase [Homo sapiens], encoded by ACO1 (P21399); located in cytosol
   enzyme: aconitase [Arabidopsis thaliana], encoded by ACO1 (At4g35830)
   enzyme: citrate hydro-lyase (cis-aconitate-forming) [Mycobacterium tuberculosis], encoded by acn (Rv1475c)
   enzyme: aconitate hydratase [Saccharomyces cerevisiae], encoded by ACO1 (YLR304C)
   enzyme: citrate hydro-lyase (cis-aconitate-forming) [Escherichia coli], encoded by acnA (b1276); cofactors: a [4Fe-4S] iron-sulfur cluster; located in cytosol
5. cis-aconitate + H2O <=> D-threo-isocitrate (EC 4.2.1.3; ACONITATEHYDR-RXN)
   enzyme: D-threo-isocitrate hydro-lyase (cis-aconitate-forming) [Mycobacterium tuberculosis], encoded by acn (Rv1475c)
   enzyme: D-threo-isocitrate hydro-lyase (cis-aconitate-forming) [Escherichia coli], encoded by acnA (b1276); cofactors: a [4Fe-4S] iron-sulfur cluster; located in cytosol
   enzyme: aconitate hydratase [Saccharomyces cerevisiae], encoded by ACO1 (YLR304C)
   enzyme: D-threo-isocitrate hydro-lyase [Escherichia coli], encoded by acnB (b0118); cofactors: a [4Fe-4S] iron-sulfur cluster; located in cytosol
   enzyme: aconitase [Arabidopsis thaliana], encoded by ACO1 (At4g35830)
   enzyme: aconitate hydratase [Homo sapiens], encoded by ACO1 (P21399); located in cytosol
   enzyme: D-threo-isocitrate hydro-lyase (cis-aconitate-forming), gene not recorded (protein aconitase)
   enzyme: aconitate hydratase [Homo sapiens], encoded by ACO2 (Q99798); located in mitochondrial lumen
6. D-threo-isocitrate + NADP+ <=> 2-oxoglutarate + CO2 + NADPH (EC 1.1.1.42; ISOCITDEH-RXN)
   enzyme: NADP+-dependent isocitrate dehydrogenase [Arabidopsis thaliana], encoded by cICDH (At1g65930)
   enzyme: isocitrate dehydrogenase [Homo sapiens], encoded by IDH2 (P48735), IDH1 (O75874)
   enzyme: isocitrate dehydrogenase [Azotobacter vinelandii], encoded by icd (P16100)
   enzyme: isocitrate dehydrogenase [Haloarcula marismortui], encoded by icd (Q5UXA4)
   enzyme: isocitrate dehydrogenase [Helicobacter pylori], encoded by icd (B2ZP83)
   enzyme: isocitrate dehydrogenase [Escherichia coli], encoded by icd (b1136); cofactors: Mn2+; inhibited by 3-oxalomalate (competitive), oxaloacetate (competitive), glyoxylate (competitive), phenylglyoxal, phosphoenolpyruvate (allosteric); located in cytosol
   enzyme: NADP-dependent isocitrate dehydrogenase [Saccharomyces cerevisiae], encoded by IDP2 (YLR174W); inhibited by 2-oxoglutarate (competitive)
   enzyme: isocitrate dehydrogenase [Mycobacterium tuberculosis], encoded by icd1 (Rv3339c); cofactors: Zn2+, Mg2+
   enzyme: isocitrate dehydrogenase [Chlorobium limicola], encoded by idh (Q8L0X8); cofactors: NADPH; inhibited by oxaloacetate (competitive)
7. 2-oxoglutarate + coenzyme A + NAD+ => succinyl-CoA + CO2 + NADH (EC 1.2.1.105; 2OXOGLUTARATEDEH-RXN)
   enzyme: dihydrolipoamide dehydrogenase [Synechococcus elongatus], encoded by pdhD (Q31NZ1)
   enzyme: 2-oxoglutarate dehydrogenase [Escherichia coli], encoded by lpd (b0116) + sucA (b0726); cofactors: thiamine diphosphate, FAD, Mg2+; located in inner membrane (sensu Gram-negative Bacteria), cytosol
   enzyme: 2-ketoglutarate dehydrogenase system [Homo sapiens], encoded by DLD (P09622) + DLST (P36957) + OGDH (Q02218); located in mitochondrial lumen
   enzyme: 2-oxoglutarate dehydrogenase complex [Escherichia coli], encoded by sucB
8. succinyl-CoA + ADP + phosphate <=> succinate + coenzyme A + ATP (EC 6.2.1.5; SUCCCOASYN-RXN)
   enzyme: succinyl-CoA synthetase [Trypanosoma brucei], encoded by Tb927.3.2230 (Q582T6) + Tb10.6k15.3250 (Q38AM2)
   enzyme: succinyl-CoA ligase [Homo sapiens], encoded by SUCLA2 (Q9P2R7) + SUCLG1 (P53597)
   enzyme: succinate-CoA ligase, gene not recorded
   enzyme: succinyl-CoA synthetase, gene not recorded
   enzyme: succinyl-CoA synthetase [Trichomonas vaginalis], encoded by α-SCS2 (P53400) + β-SCS (Q03184); cofactors: Mg2+
   enzyme: succinyl-CoA synthetase [Escherichia coli], encoded by sucD (b0729) + sucC (b0728); cofactors: Mg2+; activated by ADP; located in cytosol
   enzyme: succinyl-CoA synthetase, gene not recorded; cofactors: Mg2+
   enzyme: succinyl-CoA synthetase (ADP-forming) [Advenella mimigardefordensis DPN7], encoded by sucD (B3TZD9) + sucC (B3TZD8); cofactors: Mn2+
   enzyme: Succinyl-CoA ligase [Mycobacterium tuberculosis], encoded by sucD (Rv0952) + sucC (Rv0951)
9. an electron-transfer quinone [out] + succinate <=> an electron-transfer quinol [out] + fumarate (EC 1.3.5.1; RXN-14971)
   enzyme: succinate dehydrogenase (quinone) [Saccharomyces cerevisiae], encoded by SDH4 (YDR178W) + SDH3 (YKL141W) + SDH1 (YKL148C) + SDH2 (YLL041C)
   enzyme: succinate dehydrogenase [Mycobacterium tuberculosis], encoded by sdhA (O53370); located in membrane
   enzyme: succinate dehydrogenase [Arabidopsis thaliana], encoded by SDH1 (At5g66760) + SDH2 (At5g40650) + SDH3-1 (At5g09600) + SDH4 (At2g46505) + SDH5 (At1g47420) + SDH6 (At1g08480) + SDH7-2 (At3g47833) + SDH8 (At2g46390); activated by ATP, an ubiquinol; inhibited by oxaloacetate, thenoyl trifluoro acetone
10. fumarate + H2O <=> (S)-malate (EC 4.2.1.2; FUMHYDR-RXN)
   enzyme: fumarase [Helicobacter pylori], encoded by fumC (HP_1325)
   enzyme: fumarase B [Escherichia coli], encoded by fumB (b4122); inhibited by superoxide
   enzyme: fumarase [Escherichia coli], encoded by fumD (b1675), fumE (b2929); located in cytosol
   enzyme: fumarase, gene not recorded
   enzyme: fumarase [Arabidopsis thaliana], encoded by FUM2 (At5g50950); located in cytosol
   enzyme: fumarase [Ascaris suum], encoded by AY296131 (Q7Z1D9); inhibited by NAD+ (competitive), meso-tartrate (competitive), ATP (competitive)
   enzyme: fumarate hydratase [Homo sapiens], encoded by FH (P07954)
   enzyme: fumarase C [Escherichia coli], encoded by fumC (b1611); inhibited by citrate (competitive), tungstate (competitive); located in cytosol
   enzyme: fumarate hydratase, gene not recorded
   enzyme: fumarase A [Escherichia coli], encoded by fumA (b1612); cofactors: a [4Fe-4S] iron-sulfur cluster; inhibited by superoxide, 2-hydroxy-3-nitropropionate, Ag+, Cd2+, Zn2+, Hg2+
   enzyme: fumarase [Mycobacterium tuberculosis], encoded by fumC (Rv1098c)

Genes (65): AT5G09660, mdh, At3G47520, cMDH, MDH1, cmdh, AT1G53240, cyMDH, AT2G22780, MDH2, mqo, gltA, gltA2, CS, aarA, CIT3, prpC, citZ, CSY4, ACO2, Aco, acnB, ACO1, acn, acnA, cICDH, IDH2, icd, IDH1, IDP2, icd1, idh, pdhD, lpd, sucA, DLD, DLST, OGDH, sucB, Tb927.3.2230, Tb10.6k15.3250, SUCLA2, SUCLG1, α-SCS2, β-SCS, sucD, sucC, SDH4, SDH3, SDH1, SDH2, sdhA, SDH3-1, SDH5, SDH6, SDH7-2, SDH8, fumC, fumB, fumD, FUM2, AY296131, FH, fumE, fumA
